A lipid-related gene of Drosophila melanogaster (LIPID MAPS Proteome Database).

Catalytic Activity: Palmitoyl-CoA + [protein]-L-cysteine = [protein]-S-palmitoyl-L-cysteine + CoA.
Similarity: Belongs to the DHHC palmitoyltransferase family.
Similarity: Contains 1 DHHC-type zinc finger.
Similarity: Contains DHHC-type zinc finger.
GO function: protein-cysteine S-palmitoyltransferase activity (ISS); zinc ion binding (IEA)
GO process: protein palmitoylation (ISS)
GO component: endoplasmic reticulum (IDA); integral component of membrane (IEA)
Domains: Zinc finger, DHHC-type, palmitoyltransferase

Name of this entry: CG17287, CG17287 gene product from transcript CG17287-RA (Drosophila melanogaster).